RAB33B: pathway-derived functional interactions
Reactome functional interaction network. Organism: Homo sapiens.

RAB33B acts on [activation] BET1L, COG1, COG2, COG3, COG4, COG5, COG6, COG7, COG8, CUX1, GOLGA5, GOLIM4, GOSR1, STX5, YKT6.
RAB33B is functionally linked, without direction, to [same complex, shared input] RGP1, RIC1.